One subsystem of iECSP_1301, a genome-scale metabolic model of Escherichia coli O157:H7 str. TW14359: 5 reactions and 2 genes.

- L-tartrate [periplasm] <-> L-tartrate [cytosol]. Tartrate facilitated transport periplasm, no gene assigned.
- Aminoimidazole-riboside [periplasm] <-> Aminoimidazole-riboside [cytosol]. Aminoimidazole riboside facilitated transport periplasm, no gene assigned.
- ATP [cytosol] + L Cystine [periplasm] + H2O [cytosol] -> ADP [cytosol] + L Cystine [cytosol] + H+ [cytosol] + Phosphate [cytosol]. L cystine uptake via ABC system periplasm (EC 3.6.3.21), no gene assigned.
- 2 H+ [periplasm] + Oxaloacetate [periplasm] -> 2 H+ [cytosol] + Oxaloacetate [cytosol]. Oxaloacetate transport via proton symport 2 H  periplasm, encoded by dctA [ECSP_4518].
- 4-Hydroxyphenylacetate [periplasm] + H+ [periplasm] -> 4-Hydroxyphenylacetate [cytosol] + H+ [cytosol]. 4 hydroxyphenylacetate transport in via proton symport periplasm, encoded by rhmT.

Genes: dctA, rhmT

Subsystem: Transport Inner Membrane